rps6ka3b (ZFIN:ZDB-GENE-070209-74)
Organism: Danio rerio
Type: Gene Ontology causal activity model

Annotated activities:
- rps6ka3b acts causally upstream of or within ossification [PMID 30032135]